EC 3.5.3.13, formimidoylglutamate deiminase (SABIO-RK enzyme)
Other names: N-formimidoyl-L-glutamate iminohydrolase; formiminoglutamate deiminase; formiminoglutamic iminohydrolase
Class: Hydrolases > Acting on carbon-nitrogen bonds, other than peptide bonds > In linear amidines

Reactions measured:
- H2O + N-Formimino-L-glutamate <-> NH3 + N-Formyl-L-glutamate